Pathway figure: Integrated transcriptomic and metabolomic analysis reveals the regulation mechanism of early bolting and flowering in two cultivars of Angelica sinensis
Paper: Integrated transcriptomic and metabolomic analysis reveals the regulation mechanism of early bolting and flowering in two cultivars of Angelica sinensis. Chenghao Zhu, et al. Heliyon. 2024 Apr 15;10(7). PMC10990851, F9
Candidate Homo sapiens genes, from OCR of the figure and alias matching: COP1, ELF3, PRR9, PRR7

Caption: Metabolic pathway map of the circadian rhythm
